Salivary acidic proline-rich phosphoprotein 1/2 (gene PRH1, UniProt P02810, HMDBP07956, locus 12p13.2); also called Db-F, Db-s, PIF-F, PIF-S, PRP-1/PRP-2, PRP-3/PRP-4, Pa, Parotid acidic protein, Parotid double-band protein, Parotid isoelectric focusing variant protein, Parotid proline-rich protein 1/2, Peptide P-C, Pr1/Pr2, Protein A, Protein C, Salivary acidic proline-rich phosphoprotein 1/2, Salivary acidic proline-rich phosphoprotein 3/4

Organism: Homo sapiens
Location: Secreted
General function: Involved in protein binding
Specific function: PRP's act as highly potent inhibitors of crystal growth of calcium phosphates. They provide a protective and reparative environment for dental enamel which is important for the integrity of the teeth

Associated metabolites
Calcium

References
PMID 15489334, PMID 17974005, PMID 19007248, PMID 2993301, PMID 3009472, PMID 7380845, PMID 3710693, PMID 3687941, PMID 3196309, PMID 438215, PMID 7228490, PMID 15693058, PMID 7390979, PMID 1849422, PMID 10858503, PMID 10627138